HDAC2-MYCN-SP1 complex
Homo sapiens, CORUM

MYCN forms a protein complex along with HDAC2 and Sp1, and the protein complex represses CCGN2 gene transcription by binding the Sp1 containing region downstream of the transcription start site.

Functions: nucleus; negative regulation of DNA-templated transcription
Disease: The MYCN expression profile is one of the most robust and significant prognostic markers for neuroblastoma outcome. Transcriptional upregulation of histone deacetylase 2 promotes Myc-induced oncogenic effects.
Cell line: BE(2)-C cells
Purification: coimmunoprecipitation; chromatin immunoprecipitation assay
Reference: PMID 20697349

Subunits (3):
- HDAC2 (histone deacetylase 2): Histone deacetylase 2
- MYCN (MYCN proto-oncogene, bHLH transcription factor): N-myc proto-oncogene protein
- SP1 (Sp1 transcription factor): Transcription factor Sp1
